Drug: Ganetespib (USAN)
KEGG drug D10126

[Properties]
  Formula: C20H20N4O3
  Exact mass: 364.1535
  Mol weight: 364.40

[Efficacy]
  Antineoplastic, Hsp 90 inhibitor

[Targets]
  HSP90

[Pathways of the targets]
  PI3K-Akt signaling pathway (hsa04151)
  Estrogen signaling pathway (hsa04915)

[Classification]
  Target-based classification of drugs > Not elsewhere classified > Genetic information processing > Chaperone and folding catalyst > HSP90

[Cross-references]
  CAS: 888216-25-9
  PubChem: 135626844
  ChEBI: 177770
  PDB-CCD: TUH[PDBj]
  LigandBox: D10126
